MNXR130722: glucuronosyltransferase

Reaction: UDP + Moxifloxacin beta-D-glucuronide = UDP-alpha-D-glucuronate + moxifloxacin
Not balanced or not checked.
EC numbers: 2.4.1.17 (glucuronosyltransferase)

The same reaction in each source database:
- SABIO-RK 11708: UDPglucuronate + Moxifloxacin = UDP + Moxifloxacin beta-D-glucuronide
